Reaction class: C1b-C2a:O1a-*:C2c-C2c; C2b-C1b:*-*:C1b+C2c-C1b+C2c
KEGG reaction class RC01487 (atom-type changes at the reaction centre, the different atoms and the matched atoms)

Substrate-product pairs
Isopentenyl diphosphate / 1-Hydroxy-2-methyl-2-butenyl 4-diphosphate

Reactions
1-Hydroxy-2-methyl-2-butenyl 4-diphosphate + 2 Reduced ferredoxin + 2 H+ <=> Isopentenyl diphosphate + 2 Oxidized ferredoxin + H2O (R05884)

Pathways
Terpenoid backbone biosynthesis (rn00900)
Metabolic pathways (rn01100)
Biosynthesis of secondary metabolites (rn01110)

Orthologs
4-hydroxy-3-methylbut-2-en-1-yl diphosphate reductase [EC:1.17.7.4] (K03527)
